foxe1 (ZFIN:ZDB-GENE-061116-1)
GO-CAM causal activity model. Organism: Danio rerio.

Annotated activities:
- foxe1 acts causally upstream of or within embryonic viscerocranium morphogenesis [PMID 19488987]
- foxe1 acts causally upstream of or within growth plate cartilage chondrocyte proliferation [PMID 19488987]